Trpc1 (MGI:MGI:109528)
GO-CAM causal activity model. Organism: Mus musculus.

Annotated activities:
- Trpc1 acts causally upstream of or within saliva secretion [PMID 17956991]
- Trpc1 has protein binding; input Cav1; occurs in endothelial cell; occurs in lung [PMID 17416589]
- Trpc1 has protein binding; input Trpc4; occurs in endothelial cell; occurs in lung [PMID 17416589]
- Trpc1 has protein binding; input Enkur [PMID 15385169]
- Trpc1 has protein binding; input Homer1 [PMID 18268005]
- Trpc1 has protein binding; input Itpr1; occurs in endothelial cell; occurs in lung [PMID 17416589]
- Trpc1 has store-operated calcium channel activity; occurs in acinar cell; occurs in submandibular gland [PMID 17956991]
Other statements:
- Trpc1 (located in basolateral plasma membrane (part of submandibular gland)) [PMID 17956991]
- Trpc1 (located in costamere) [PMID 18268005]
- Trpc1 (located in cytoplasm (part of mesangial cell)) [PMID 15044151]
- Trpc1 (located in membrane raft (part of lung; part of endothelial cell)) [PMID 17416589]
- Trpc1 (located in sarcomere) [PMID 18268005]
- Trpc1 (part of protein-containing complex (located in endothelial cell (part of lung))) [PMID 17416589]
- Trpc1 (part of signaling receptor complex) [PMID 23382219]